a (3R)-3-hydroxy-15-methylhexadecanoyl-[acp] (cpd48470) in ModelSEED biochemistry

formula C31H58N3O10PR2S, charge 0; SMILES *[NH2+][C@@H](COP(=O)([O-])OCC(C)(C)[C@@H](O)C(=O)NCCC(=O)NCCSC(=O)C[C@H](O)CCCCCCCCCCCC(C)C)C(*)=O

Synonyms: a (3R)-3-hydroxy-15-methylhexadecanoyl-[acyl-carier-protein]

MetaCyc 3-Hydroxy-15-Methylhexadecanoyl-ACPs

Consumed in:
- NADP + a (3R)-3-hydroxy-15-methylhexadecanoyl-[acp] <=> NADPH + H+ + a 15-methyl-3-oxohexadecanoyl-[acp] (rxn57396)
- a (3R)-3-hydroxy-15-methylhexadecanoyl-[acp] <=> H2O + a (2E)-15-methylhexadec-2-enoyl-[acp] (rxn57676)